Compound: Boivinide A
KEGG compound C17526
Also called: Corotoxigenin-3-O-beta-D-glucopyranosyl-(1->4)-beta-D-digitalopyranoside

## Properties
  Formula: C36H54O14
  Exact mass: 710.3514
  Mol weight: 710.80

## Classification
  Glycosides > O-glycosides > Cardiac glycosides

## Cross-references
  PubChem: 96023871
  KNApSAcK: C00038612
  NIKKAJI: J2.541.019J
